# PEX39
Organism: Homo sapiens
Identifier: Q5I0X4
Protein name: Peroxisomal biogenesis factor 39

Regulation collected from pathway and interaction resources:
1. FOXP3 (Forkhead box protein P3) regulates transcription of PEX39 [HTRIdb; PMID 20554955]
2. Binding partners, no direction known: APPBP2 [HuRI, IntAct; PMID 25416956, 32296183]

Intercellular roles and location: intracellular